Ecdysone receptor antagonism leading to mortality via mis-timed ecdysone receptor-responsive nuclear receptor cascade
Adverse outcome pathway 343, AOP-Wiki. Short name: EcR antagonism leading to mortality via mis-timed EcR-responsive NR cascade

Abstract:
This Adverse Outcome Pathway (AOP) describes how antagonism of the ecdysone receptor (EcR) disrupts endocrine regulation of molting in arthropods, leading to incomplete ecdysis and mortality. EcR normally regulates transcriptional cascades controlling neuropeptide release (ETH, CCAP), motor program activity, and muscle contractions necessary for successful molting. Antagonists block receptor activation, leading to suppression or mis-timing of nuclear receptor signaling, reduced ETH and CCAP release, impaired neuromuscular activity, and ultimately failure to shed the old cuticle. The adverse outcome, mortality, has ecological and regulatory relevance for assessing the effects of environmental contaminants and pesticides with EcR antagonist activity.

Events in order:
1. Molecular initiating event: Increase, Ecdysone receptor antagonism [molecular level]
2. Key event: Decrease, Mis-timed ecdysone receptor-responsive nuclear receptor cascade [cellular level]
3. Key event: Decrease, Circulating ecdysis triggering hormone [tissue level]
4. Key event: Decrease, Circulating crustacean cardioactive peptide [tissue level]
5. Key event: Decrease, Ecdysis motor program activity [tissue level]
6. Key event: Decrease, Abdominal muscle contraction [tissue level]
7. Adverse outcome: Increase, Incomplete ecdysis [individual level]
8. Adverse outcome: Increase, Mortality [individual level]

Causal links:
- Increase, Ecdysone receptor antagonism leads to Decrease, Mis-timed ecdysone receptor-responsive nuclear receptor cascade (adjacent)
- Decrease, Mis-timed ecdysone receptor-responsive nuclear receptor cascade leads to Decrease, Circulating ecdysis triggering hormone (adjacent)
- Decrease, Circulating ecdysis triggering hormone leads to Decrease, Circulating crustacean cardioactive peptide (adjacent)
- Decrease, Circulating crustacean cardioactive peptide leads to Decrease, Ecdysis motor program activity (adjacent)
- Decrease, Ecdysis motor program activity leads to Decrease, Abdominal muscle contraction (adjacent)
- Decrease, Abdominal muscle contraction leads to Increase, Incomplete ecdysis (adjacent)
- Increase, Incomplete ecdysis leads to Increase, Mortality (adjacent)

Taxa (evidence): Arthropoda

Background:
While EcR agonists are widely used as insect growth regulators, EcR antagonists are less common but represent a plausible mode of endocrine disruption. Chemicals acting as antagonists may arise as experimental compounds, metabolites, or environmental contaminants. Understanding the mechanistic links between receptor-level antagonism and organismal outcomes enables prediction of adverse effects in non-target arthropods.

Development strategy:
The AOP was developed using targeted literature searches in PubMed, Web of Science, and Scopus with keywords including ecdysone receptor antagonism, ecdysis failure, ETH, CCAP, neuropeptides, and arthropod molting disruption. Priority was given to studies using insects (Drosophila melanogaster, Manduca sexta, Tribolium castaneum) and crustaceans (Daphnia magna, Carcinus maenas), where EcR signaling pathways are well characterized. Reviews and OECD guidance on AOP development were used to ensure consistency and regulatory applicability.

Regulatory relevance (Increase, Mortality):
The Adverse Outcome is highly significant from a regulatory point of view. It is employed as regulatory endpoint in most studies assessing the toxicity of stressors.

Overall assessment:
The overall weight of evidence (WoE) supporting this AOP is considered moderate to high, based on strong biological plausibility, a growing body of empirical data, and moderate quantitative understanding. While the majority of evidence derives from insect models, increasing support from crustaceans underscores the broad conservation of EcR signaling in arthropods.
-
Biological plausibility:
The pathway is strongly plausible given the central role of EcR in orchestrating transcriptional programs necessary for molting. Antagonism of EcR prevents activation of the nuclear receptor cascade (e.g., HR3, E75, Ftz-f1), which is required for correct timing of neuropeptide release (ETH, CCAP) and motor activity. The link between disrupted receptor signaling and incomplete ecdysis is consistent with fundamental arthropod endocrinology and is highly conserved.
-
Essentiality of the KEs:
Essentiality is rated high for all KEs. Blocking EcR directly prevents downstream transcriptional activation. Genetic knockdown or pharmacological suppression of nuclear receptors, ETH, CCAP, or chitin biosynthesis leads to predictable failure of the ecdysis motor program and incomplete shedding. Rescue experiments, such as peptide supplementation, restore motor activity, confirming causal relationships.
-
Empirical support:
Empirical evidence is moderate to strong. Insects exposed to EcR antagonists or experimental suppressors show reduced ETH/CCAP secretion, suppressed motor programs, incomplete ecdysis, and mortality. These outcomes are consistent across several insect species (Drosophila melanogaster, Manduca sexta, Tribolium castaneum). Support in crustaceans (Daphnia magna, Carcinus maenas) is emerging but less comprehensive. Results across taxa are concordant and reproducible.
-
Quantitative understanding:
Quantitative evidence is limited to moderate. Some dose–response data exist for EcR antagonists, showing relationships between antagonist concentration, suppression of nuclear receptor induction, and failure of molting. However, precise thresholds, variability across species, and predictive cross-species extrapolation remain incompletely characterized. Quantitative modeling of ETH and CCAP suppression and its relationship to ecdysis outcomes is an important data gap.
-
Domain of applicability:
Applicability is broad across arthropods. Evidence is strongest for holometabolous insects, moderate for crustaceans, and plausible but not yet tested in other arthropods (arachnids, myriapods). Both sexes are equally susceptible, and the AOP is most relevant for juvenile and larval stages that undergo molting. In crustaceans, the AOP is relevant throughout life due to lifelong molting cycles.
Regulatory relevance:
This AOP provides mechanistic support for the screening, prioritization, and assessment of chemicals with potential EcR antagonist activity. It has direct utility for ecological risk assessment of non-target arthropods and could inform refinement of OECD test guidelines by incorporating mechanistic biomarkers (transcriptional markers, neuropeptide measurements). While further quantitative data would improve predictive application, the current evidence base provides sufficient confidence for regulatory consideration.
Overall conclusion:
The AOP is supported by strong biological plausibility, high essentiality of KEs, and moderate to strong empirical evidence. Quantitative understanding is developing but not yet comprehensive. Confidence is high for insects and moderate for crustaceans, with potential applicability to other arthropod taxa. This AOP is sufficiently robust to support regulatory application in hazard identification, chemical grouping/read-across, and ecological risk assessment.

Domain of applicability:
The applicability of this AOP is determined by the conservation of ecdysone receptor (EcR) signaling, nuclear receptor cascades, and the endocrine–neuromuscular coordination of molting in arthropods. These processes are essential and broadly conserved, making the AOP relevant to a wide range of taxa, life stages, and ecological contexts.
-
Taxonomic applicability:
-
Insects: Evidence is strongest in holometabolous insects (Drosophila melanogaster, Manduca sexta, Bombyx mori, Tribolium castaneum), where EcR signaling pathways and their role in regulating neuropeptide release and ecdysis are well studied. Hemimetabolous insects (e.g., locusts, cockroaches) also depend on EcR-mediated signaling for molting, though fewer direct data on antagonism are available.
-
Crustaceans: EcR signaling and chitin synthesis are conserved in aquatic crustaceans (Daphnia magna, Carcinus maenas, Penaeus spp.). Several studies demonstrate EcR involvement in molting control, although direct evidence for EcR antagonism is more limited compared to agonism.
-
Other arthropods: Arachnids and myriapods also undergo EcR-regulated molting and chitin synthesis, suggesting the AOP is broadly relevant, although direct empirical data are scarce.
-
Sex applicability:
The AOP is equally applicable to both sexes. EcR signaling and molting regulation are not sex-dependent, and antagonism of EcR disrupts development and survival irrespective of sex.
-
Life-stage applicability:
This AOP is most relevant to juvenile and larval stages that must undergo molting to grow and reach maturity. In insects, applicability is strongest during larval and pupal molts. In crustaceans, molting occurs throughout life, making the AOP relevant across both juvenile and adult stages. Adults in insects that have completed metamorphosis are generally not susceptible, as EcR no longer drives molting processes.
-
Environmental context:
The AOP is applicable in both terrestrial and aquatic environments where arthropods are exposed to EcR antagonists. Possible exposure scenarios include:
-
Agricultural systems: pesticide use or residues with unintended EcR antagonist activity.
-
Aquatic ecosystems: runoff or leaching introducing EcR-active contaminants that affect crustaceans and aquatic insects.
-
Laboratory/experimental systems: synthetic EcR antagonists or candidate insecticides tested in model organisms.
Summary:
This AOP is broadly applicable to arthropods, with high confidence for holometabolous insects, moderate confidence for crustaceans, and lower but plausible confidence for other arthropod groups. It applies to both sexes and is particularly critical during juvenile/larval stages, though in crustaceans it may extend into adulthood due to lifelong molting.

Essentiality of the key events:
The essentiality of the key events (KEs) in this AOP is considered high overall, as demonstrated by genetic, pharmacological, and physiological evidence. Manipulations at each point of the pathway show that blocking or altering a KE prevents the normal sequence of downstream events, culminating in incomplete ecdysis and mortality.
MIE: EcR antagonism (Event 2374)
-
Evidence: EcR is the master regulator of steroid-induced molting responses. Competitive antagonists, dominant-negative EcR mutations, or EcR knockdowns prevent induction of downstream nuclear receptor genes.
-
Support: In insects, EcR antagonism leads to suppression of HR3, Ftz-f1, and E75 expression, resulting in developmental arrest and failed molting.
-
Essentiality rating: High – antagonism at this level blocks the entire cascade.
KE: Mis-timed EcR-responsive nuclear receptor cascade (Event 2375)
-
Evidence: The cascade of nuclear receptors is essential for establishing endocrine and neuronal competence for molting. If the cascade is not properly activated, subsequent events such as ETH and CCAP release cannot occur at the correct time or magnitude.
-
Support: Knockdown of HR3 or Ftz-f1 in Drosophila prevents ETH induction and ecdysis behavior.
-
Essentiality rating: High – disruption here directly leads to failure of peptide release and downstream events.
KE: Decreased circulating ETH (Event 998)
-
Evidence: ETH released from Inka cells is indispensable for triggering the ecdysis motor program.
-
Support: ETH knockout mutants or RNAi suppression in Drosophila abolish ecdysis behavior. Administration of synthetic ETH rescues ecdysis in some cases, even under EcR disruption.
-
Essentiality rating: High – ETH is the proximate trigger of the motor program.
KE: Decreased circulating CCAP (Event 1266)
-
Evidence: CCAP neurons sustain rhythmic motor outputs during ecdysis. Their activation depends on proper endocrine priming.
-
Support: Ablation or silencing of CCAP neurons abolishes ecdysis motor activity; exogenous CCAP partially restores abdominal contractions. Under EcR antagonism, CCAP release is suppressed.
-
Essentiality rating: High – CCAP is required for maintenance of motor activity during ecdysis.
KE: Decreased ecdysis motor program activity (Event 1267)
-
Evidence: The central pattern generator driving ecdysis behavior must be activated by ETH and maintained by CCAP.
-
Support: Neural recordings show that suppression of ETH/CCAP leads to reduced or absent motor programs. Without this motor program, ecdysis cannot proceed.
-
Essentiality rating: High – the motor program is indispensable for shedding the cuticle.
KE: Decreased abdominal muscle contraction (Event 993)
-
Evidence: Abdominal contractions generate the mechanical forces required for exuviation.
-
Support: Pharmacological suppression of muscle activity or targeted neuromuscular inhibition prevents molting. EcR antagonism reduces contraction frequency and intensity through ETH/CCAP suppression.
-
Essentiality rating: High – abdominal contractions are necessary for successful ecdysis.
KE: Incomplete ecdysis (Event 990)
-
Evidence: Incomplete shedding of the old cuticle results in entrapment and lethality.
-
Support: Consistently observed in EcR antagonist treatments and in peptide or motor program knockdowns.
-
Essentiality rating: High – incomplete ecdysis is the direct cause of mortality.
AO: Mortality (Event 350)
-
Evidence: Mortality is the inevitable outcome of incomplete ecdysis. Individuals unable to shed their old cuticle cannot survive to the next developmental stage.
-
Support: Observed across all insect species tested with EcR antagonists and confirmed in crustaceans under molting disruption conditions.
Overall conclusion on essentiality:
Essentiality of the KEs is high across the entire pathway. Direct manipulations demonstrate that EcR antagonism initiates a cascade of failures in neuropeptide signaling and neuromuscular function, leading inevitably to incomplete ecdysis and death. Rescue studies (e.g., peptide supplementation, gene overexpression) provide further causal evidence that intermediate KEs (ETH, CCAP, motor activity) are indispensable. Confidence in essentiality is highest in insects and moderate but increasing in crustaceans.

Weight of evidence:
The overall evidence for this AOP is supported by strong biological plausibility and increasing empirical support from insect and crustacean models. Each KER is assessed below in terms of biological plausibility, empirical evidence, and quantitative understanding.
KER 2374 → 2375 (EcR antagonism → Mis-timed nuclear receptor cascade)
-
Biological plausibility: Strong. EcR is the central nuclear receptor mediating steroid hormone signaling during molting. Antagonism prevents proper activation of downstream nuclear receptors (e.g., HR3, Ftz-f1, E75).
-
Empirical support: In Drosophila melanogaster and Manduca sexta, EcR knockdowns or exposure to EcR inhibitors suppress nuclear receptor expression, leading to blocked molting.
-
Quantitative understanding: Limited. Qualitative suppression of nuclear receptor targets is clear, but dose–response thresholds for EcR antagonists remain incompletely defined.
KER 2375 → 998 (Mis-timed nuclear receptor cascade → Decreased ETH release)
-
Biological plausibility: Strong. Nuclear receptor signaling is required to establish Inka cell competence for ETH secretion.
-
Empirical support: HR3 and Ftz-f1 knockdown in insects prevents ETH release, resulting in molting failure. In EcR antagonist exposures, ETH levels are reduced or absent.
-
Quantitative understanding: Limited. ETH titer measurements exist for insects exposed to antagonists, but quantitative relationships to receptor inhibition are not fully characterized.
KER 2375 → 1266 (Mis-timed nuclear receptor cascade → Decreased CCAP release)
-
Biological plausibility: Moderate to strong. CCAP neuron activation is downstream of transcriptional and endocrine priming. Antagonism of EcR prevents the cascade needed for their proper activation.
-
Empirical support: Reduced CCAP immunoreactivity and neuronal activity observed in antagonist-treated insects. CCAP knockdown studies independently confirm that reduced CCAP leads to impaired motor programs.
-
Quantitative understanding: Sparse. While CCAP suppression is qualitatively observed, detailed dose–response data are lacking.
KER 998 → 1267 (Decreased ETH → Decreased motor program activity)
-
Biological plausibility: Strong. ETH directly activates central pattern generators in the insect CNS to initiate ecdysis behavior.
-
Empirical support: ETH knockouts in Drosophila abolish motor program activity. Rescue experiments with exogenous ETH restore normal contractions. In EcR antagonist studies, suppression of ETH correlates with reduced or absent motor patterns.
-
Quantitative understanding: Moderate. Threshold ETH concentrations needed for CNS activation have been estimated, but species-specific differences exist.
KER 1266 → 1267 (Decreased CCAP → Decreased motor program activity)
-
Biological plausibility: Strong. CCAP sustains motor activity during ecdysis.
-
Empirical support: Silencing CCAP neurons abolishes rhythmic motor outputs. Exogenous CCAP restores abdominal contractions in insects exposed to EcR modulators.
-
Quantitative understanding: Limited. Data demonstrate binary presence/absence of motor activity but lack dose–response characterization.
KER 1267 → 990 (Decreased motor program activity → Incomplete ecdysis)
-
Biological plausibility: Strong. Coordinated motor programs are required for shedding the old cuticle. Without motor output, the exuvia cannot be shed.
-
Empirical support: In multiple insect species, reduced or absent motor activity directly correlates with incomplete ecdysis. Behavioral recordings show that even partial motor impairment prevents full shedding.
-
Quantitative understanding: Moderate. Time-course and behavioral data are available, but quantitative thresholds for activity loss leading to incomplete ecdysis remain undefined.
KER 993 → 990 (Decreased abdominal muscle contraction → Incomplete ecdysis)
-
Biological plausibility: Strong. Abdominal contractions are the physical mechanism for exuviation.
-
Empirical support: Pharmacological or neural inhibition of muscle contractions leads to incomplete molting in Manduca sexta and Drosophila. In EcR antagonist treatments, contraction amplitude and frequency are suppressed.
-
Quantitative understanding: Limited. Data are mostly descriptive, with few quantitative models linking contraction deficits to molting failure.
KER 990 → 350 (Incomplete ecdysis → Mortality)
-
Biological plausibility: Strong. Failure to shed the cuticle is universally lethal, as the animal remains trapped in the old exoskeleton.
-
Empirical support: In both insects and crustaceans, incomplete molting caused by EcR disruption results in nearly 100% mortality.
-
Quantitative understanding: High at the AO level; survival is binary (ecdysis complete = survival, incomplete = death).
Overall WoE conclusion:
-
Biological plausibility: High, with strong support across all KERs.
-
Empirical support: Moderate to strong. Evidence is strongest in insects, with emerging but more limited support in crustaceans.
-
Quantitative understanding: Moderate. While qualitative evidence is robust, quantitative dose–response data are incomplete, and cross-species extrapolation remains uncertain.
Confidence in the overall AOP: High for insects (Diptera, Lepidoptera, Coleoptera); moderate for crustaceans; plausible for other arthropods but requiring additional data.

Known modulating factors:
Several intrinsic and extrinsic factors may modulate the progression of this AOP by altering the strength, timing, or outcome of EcR antagonism and downstream key events. While the core pathway is highly conserved and robust, these factors can influence susceptibility across taxa, life stages, and environmental conditions.
-
Temperature:
Molting is a temperature-dependent process. Higher or lower temperatures alter ecdysteroid metabolism and the kinetics of receptor activation. In antagonism scenarios, suboptimal temperatures may exacerbate delays or failures in nuclear receptor activation and peptide release, accelerating ecdysis failure.
-
Nutritional status:
Adequate energy and nutrient reserves are critical for steroid hormone synthesis, chitin deposition, and neuromuscular activity. Nutrient deprivation can lower circulating ecdysteroid levels, thereby amplifying the impact of EcR antagonism and increasing the likelihood of molting disruption.
-
Developmental stage:
Sensitivity to EcR antagonists is greatest during late larval or juvenile stages, when molting cycles are most frequent and tightly regulated. Earlier instars may be more resilient due to developmental plasticity, while late instars and pupal stages are highly vulnerable because mistimed or incomplete molts are often lethal.
-
Species-specific sensitivity:
Insects and crustaceans vary in their sensitivity to EcR antagonists. For example, lepidopterans and coleopterans show higher sensitivity than dipterans in some studies, while in crustaceans, species with rapid molting cycles (e.g., Daphnia magna) may be more affected than those with longer intervals between molts. These differences may relate to EcR isoform diversity, receptor binding affinity, and compensatory mechanisms.
-
Ecological and environmental stressors:
Stressors such as hypoxia, salinity fluctuations, or exposure to additional contaminants (e.g., pesticides, heavy metals) can compound the effects of EcR antagonism. For instance, stress-induced endocrine disruption may synergize with receptor antagonism to further suppress ETH or CCAP release.
-
Chemical-specific properties:
Potency, receptor binding affinity, and bioavailability of EcR antagonists vary widely. Lipophilicity, stability in the environment, and metabolic degradation influence effective concentrations at the receptor level. Weak antagonists may only disrupt molting under conditions of co-exposure to other stressors.
-
Sex and reproductive status:
Although molting itself is not sex-specific, reproductive status may modulate endocrine activity in crustaceans. For example, females undergoing vitellogenesis may have altered hormone dynamics that could interact with EcR antagonism.
Summary:
The primary modulating factors influencing this AOP include temperature, nutrition, developmental stage, and species-specific physiology. Environmental co-stressors and chemical-specific potency also modify outcomes. While the AOP is mechanistically robust, these factors may shift the dose–response relationships, timing, or severity of adverse outcomes and should be considered in ecological risk assessment frameworks.
Modulating Factor (MF) | Influence or Outcome | KER(s) involved
| |

Quantitative considerations:
Quantitative understanding of this AOP is moderate, with several well-described dose–response relationships for EcR antagonists in insects, but limited cross-species data and few predictive models that cover the entire cascade. The available evidence supports the directionality and causal links between KEs, but precise thresholds, dynamic ranges, and interspecies extrapolation remain uncertain.
-
Molecular initiating event (EcR antagonism):
In vitro receptor-binding and reporter assays have been used to determine antagonist potency (IC₅₀, Ki values) for specific compounds. Competitive inhibition assays demonstrate dose-dependent suppression of EcR activation, but interspecies differences in receptor isoforms complicate extrapolation.
-
EcR-responsive nuclear receptor cascade:
Transcriptomic studies in Drosophila melanogaster and Manduca sexta have shown that antagonists reduce or delay expression of nuclear receptor targets (e.g., HR3, Ftz-f1, E75) in a concentration-dependent manner. While these data establish concordance, quantitative thresholds vary widely by chemical and species.
-
Neuropeptide levels (ETH, CCAP):
Dose-dependent decreases in ETH and CCAP release have been observed under EcR antagonism. ETH titers in hemolymph decline significantly at antagonist concentrations above established IC₅₀ values. However, quantitative models linking peptide suppression to motor program failure are incomplete, and available data are primarily descriptive.
-
Motor program activity and abdominal contractions:
Electrophysiological and behavioral assays reveal that reductions in ETH/CCAP correspond to impaired or absent motor activity. Some dose–response data exist, showing stepwise decreases in contraction frequency and amplitude with antagonist exposure. However, thresholds at which contractions become insufficient for complete molting are not fully defined.
-
Incomplete ecdysis and mortality:
Laboratory exposures to EcR antagonists show a clear dose-dependent increase in incomplete molting, with mortality approaching 100% at high concentrations. Survival curves for insects exposed to different antagonist doses show steep responses, indicating limited tolerance margins. These data provide the strongest quantitative linkage in the pathway.
-
Cross-species extrapolation:
Data are most developed for holometabolous insects. Crustacean studies (e.g., Daphnia magna) report delayed or failed molts under antagonist exposure, but quantitative ETH/CCAP measurements are lacking. Differences in life-history traits (e.g., molting frequency, hormonal dynamics) complicate extrapolation between taxa.
-
Uncertainties and data gaps:
-
Lack of standardized assays for quantifying ETH and CCAP suppression across species.
-
Few dynamic or mathematical models describing response–response relationships between KEs.
-
Limited quantitative data for crustaceans, arachnids, and other non-insect arthropods.
-
Species-specific EcR isoforms may show variable sensitivity to antagonists, complicating generalization.
Summary:
Quantitative relationships are best defined at the extremes of the pathway—at the MIE (receptor binding/activation assays) and the AO (dose-dependent mortality). Intermediate KEs (nuclear receptor expression, peptide release, motor activity) are supported by concentration-dependent observations but lack robust dose–response models. The overall confidence in quantitative understanding is moderate for insects, low to moderate for crustaceans, and uncertain for other arthropods. Developing standardized biomarkers and quantitative models would significantly improve predictive application of this AOP.

Potential applications:
This AOP offers a mechanistic framework for evaluating how EcR antagonists can disrupt molting and survival in arthropods. Its structured evidence allows regulatory, research, and industry stakeholders to apply the pathway in multiple contexts, from early hazard identification to ecological risk assessment.
1. Screening and Prioritization of Chemicals
-
The molecular initiating event (EcR antagonism) can be probed with in vitro assays (e.g., competitive binding, receptor transactivation inhibition) or in silico tools such as docking models and QSARs.
-
Such assays provide early alerts for potential EcR antagonist activity, enabling regulators to prioritize chemicals for further testing before in vivo exposures occur.
2. Development and Refinement of Test Guidelines
-
This AOP identifies intermediate KEs—nuclear receptor suppression, ETH and CCAP release, motor program activity—that can serve as mechanistic biomarkers.
-
These biomarkers could be incorporated into OECD test guidelines or used as endpoints in short-term assays, reducing reliance on lengthy whole-organism tests.
-
For example, hemolymph peptide quantification or transcriptomic assays targeting HR3 and Ftz-f1 could be integrated into guideline refinements.
3. Integrated Approaches to Testing and Assessment (IATA)
-
The pathway supports IATA by allowing multiple data streams (in vitro binding, gene expression, peptide quantification, motor activity assays) to be combined into tiered testing strategies.
-
This enables more efficient, mechanistically informed decision-making and helps minimize animal use.
4. Grouping and Read-Across
-
EcR antagonists often share structural or functional features. This AOP supports grouping approaches by defining the mechanistic basis of their action.
-
Read-across frameworks can be applied where one antagonist is well-studied, allowing predictions for structurally related chemicals.
-
QSARs built on antagonist scaffolds could provide predictive capability for new or untested substances.
5. Ecological Risk Assessment
-
The AOP provides a mechanistic bridge from molecular receptor-level disruption to population-relevant adverse outcomes.
-
Particularly relevant for non-target insects (e.g., pollinators, natural enemies in agriculture) and aquatic crustaceans exposed via runoff or wastewater discharges.
-
Molting failure can be directly integrated into population models as a measurable endpoint to estimate effects on population dynamics and ecosystem stability.
6. Regulatory Decision-Making
-
Regulators can apply this AOP in weight-of-evidence evaluations of suspected endocrine-active substances.
-
It provides mechanistic support for identifying and managing risks from EcR antagonists in regulatory dossiers, including hazard classification, restriction decisions, and monitoring priorities.
-
By framing mechanistic links transparently, the AOP helps align regulatory actions with the OECD guidance on endocrine disruption.
7. Research and Method Development
-
This AOP highlights several knowledge gaps, particularly in quantitative relationships between intermediate KEs and across species.
-
It encourages the development of standardized assays for ETH/CCAP measurement and motor activity quantification.
-
Further research could also focus on crustacean models, where molting disruption is ecologically critical but empirical data remain limited.
Summary:
This AOP can be applied to chemical screening, grouping/read-across, guideline refinement, and ecological risk assessment. It also provides a framework for developing IATA and supports regulatory decision-making on endocrine disruptors. By linking receptor-level antagonism to mortality, the AOP enhances the scientific foundation for evaluating chemical safety in non-target arthropods.